MNXR110280: R06475

Reaction: H(+) + 5-Oxoavermectin ''1b'' aglycone + NADPH = Avermectin B1b aglycone + NADP(+)
Mass and charge balanced.
Compounds:
- H(+) (MNXM1; mnx:PROTON), H, charge 1, SMILES [H+]
- 5-Oxoavermectin ''1b'' aglycone (MNXM6935; keggC:C11962), C33H44O8, charge 0, SMILES CC1=C[C@H]2C(=O)O[C@H]3C[C@@H](C/C=C(\C)[C@@H](O)[C@@H](C)/C=C/C=C4\CO[C@H](C1=O)[C@@]42O)O[C@@]1(C=C[C@H](C)[C@@H](C(C)C)O1)C3
- NADPH (MNXM738702; chebi:57783), C21H26N7O17P3, charge -4, SMILES NC(=O)C1=CN([C@@H]2O[C@H](COP(=O)([O-])OP(=O)([O-])OC[C@H]3O[C@@H](N4C=NC5=C4N=CN=C5N)[C@H](OP(=O)([O-])[O-])[C@@H]3O)[C@@H](O)[C@H]2O)C=CC1
- Avermectin B1b aglycone (MNXM5627; chebi:29538), C33H46O8, charge 0, SMILES CC1=C[C@H]2C(=O)O[C@H]3C[C@@H](C/C=C(\C)[C@@H](O)[C@@H](C)/C=C/C=C4\CO[C@H]([C@@H]1O)[C@@]42O)O[C@@]1(C=C[C@H](C)[C@@H](C(C)C)O1)C3
- NADP(+) (MNXM5; chebi:58349), C21H25N7O17P3, charge -3, SMILES NC(=O)C1=CC=C[N+]([C@@H]2O[C@H](COP(=O)([O-])OP(=O)([O-])OC[C@H]3O[C@@H](N4C=NC5=C4N=CN=C5N)[C@H](OP(=O)([O-])[O-])[C@@H]3O)[C@@H](O)[C@H]2O)=C1

The same reaction in each source database:
- KEGG R06475: 5-Oxoavermectin ''1b'' aglycone + NADPH + H+ <=> Avermectin B1b aglycone + NADP+
- ModelSEED rxn04336 (R06475): NADPH + H+ + 5-Oxoavermectin ''1b'' aglycone = NADP + Avermectin B1b aglycone
